GW0072
Rattus norvegicus, Comparative Toxicogenomics Database, MeSH C119543

Interactions in context:
- GW0072 inhibits the reaction [[IL1B protein co-treated with Rosiglitazone] results in increased secretion of Dinoprostone] (PMID 12897060)
